Pathway figure: REV7 controls pathway choice at DSBs
Paper: REV7 Directs DNA Repair Pathway Choice. Connor S. Clairmont, et al. Trends Cell Biol. ;31(12):965-978. PMC8608404, F3
Text mining of the figure suggests these Homo sapiens genes: SHLD3, TRIP13, SHLD1, SHLD2, BRCA1

Caption: (A) Crystal structure of REV7 in complex with SHLD2 and SHLD3 fragments (PDB ID: 6KTO). REV7 forms a head-to-head homodimer in the context of the Shieldin complex. Only one molecule of REV7 forms a canonical closed-seatbelt interaction with the seatbelt binding motif in the N-terminus of SHLD3. “?-REV7” indicates a novel form of REV7 identified by Liang et al. The functional significance of which is not fully understood. (B) When REV7 is active, the full Shieldin complex can be assembled. REV7 mediates the recruitment of SHLD2-SHLD1 via SHLD3, inhibiting resection and subsequently recruiting CST-Polα for fill-in synthesis. (C) Inactive REV7 fails to bind to SHLD3, leading to an inability to recruit downstream Shieldin factors. In the absence of Shieldin, resection can occur at high levels and HR is expected to predominate.
